Candidate Homo sapiens genes, from OCR of the figure and alias matching: PRKCG, PRKCB, ELK1, MAPK3, PRKCQ, PRKCD, PRKD3, PRKCE, PRKCH, PRKCA, PRKCI, PRKCZ, RAF1

Caption: Hypothetical mechanism of action of PD‐0200347 on articular chondrocytes during the OA process. One mechanism might be a reduced calcium influx in chondrocytes subsequent to PD‐0200347 binding to the α2δ protein of the calcium channel. Red lines indicate the inhibitory effect of gabapentin or PD‐0200347, on cell signalling. PKC, protein kinase C; Erk1/2, extracellular regulated kinase 1/2; Elk‐1, transcription factor; OA, osteoarthritis.
Paper: PD‐0200347, an α2δ ligand of the voltage gated calcium channel, inhibits in vivo activation of the Erk1/2 pathway in osteoarthritic chondrocytes: a PKCα dependent effect. C Boileau, et al. Ann Rheum Dis. 2006 May;65(5):573-580. PMC1798126, Figure 5
Pathway figure: PD‐0200347, an A2D ligand of the voltage gated calcium channel, inhibits in vivo activation of the Erk1/2 pathway in osteoarthritic chondrocytes: a PKCA dependent effect
